Candidate Homo sapiens genes, from OCR of the figure and alias matching: LOX, CAD, MVK, GCG

Caption: The regulatory network of key long non-coding RNAs (lncRNAs), genes, and metabolites involved in flavonoid metabolic pathway, terpenoid metabolic pathway, and jasmonic acid/methyl jasmonate (JA/MeJA) biosynthesis and signal transduction pathway.
Paper: Transcriptome and Phytochemical Analyses Provide New Insights Into Long Non-Coding RNAs Modulating Characteristic Secondary Metabolites of Oolong Tea (Camellia sinensis) in Solar-Withering. Chen Zhu, et al. Front Plant Sci. 2019;10:1638. PMC6941427, F9
Pathway figure: The regulatory network of key long non-coding RNAs (lncRNAs), genes, and metabolites involved in flavonoid metabolic pathway, terpenoid metabolic pathway, and jasmonic acid/methyl jasmonate (JA/MeJA) biosynthesis and signal transduction pathway
